Class: enzyme

Ligands:
- compound 8e [PMID: 23044371] (inhibitor, inhibition; pIC50 5.7; human; PMID 23044371)

Target: SUMO specific peptidase 1
Family: C48: Ulp1 endopeptidase
Genes: human SENP1; mouse Senp1; rat Senp1